1-deoxy-D-xylulose 5-phosphate biosynthesis in Klebsiella variicola (strain 342) (Klebsiella pneumoniae)

Class: Metabolic intermediate biosynthesis

Sub-pathway: 1-deoxy-D-xylulose 5-phosphate from D-glyceraldehyde 3-phosphate and pyruvate
Step 1 of 1: 1-deoxy-D-xylulose-5-phosphate synthase, gene dxs (KPK_4312), UniProt B5Y0X1, EC 2.2.1.7
  D-glyceraldehyde 3-phosphate + pyruvate + H(+) = 1-deoxy-D-xylulose 5-phosphate + CO2 [RHEA:12605]
  Cofactors: Mg(2+), thiamine diphosphate
  Evidence for the pathway: by sequence model
